PAP2 (SGD:S000005475)
Organism: Saccharomyces cerevisiae S288C
Type: Gene Ontology causal activity model

Annotated activities:
- PAP2 has 5'-deoxyribose-5-phosphate lyase activity [PMID 17983848]
- PAP2 has mRNA binding [PMID 23222640]
- PAP2 acts in meiotic DNA double-strand break formation [PMID 25210768]
- PAP2 acts in U4 snRNA 3'-end processing [PMID 16373491]
- PAP2 acts in TRAMP-dependent tRNA surveillance pathway [PMID 16431988]
- PAP2 acts in nuclear polyadenylation-dependent antisense transcript catabolic process [PMID 18022365]
- PAP2 acts in nuclear polyadenylation-dependent CUT catabolic process [PMID 18591258]
- PAP2 acts in nuclear polyadenylation-dependent rRNA catabolic process [PMID 18007593]
- PAP2 acts in nuclear polyadenylation-dependent mRNA catabolic process [PMID 16373491]
- PAP2 acts in nuclear polyadenylation-dependent snoRNA catabolic process [PMID 15935758]
- PAP2 acts in base-excision repair [PMID 17983848]
- PAP2 acts in histone mRNA catabolic process [PMID 17179095]
- PAP2 acts in negative regulation of DNA recombination [PMID 23762389]
- PAP2 acts in tRNA modification [PMID 22319136]
- PAP2 acts in nuclear polyadenylation-dependent snRNA catabolic process [PMID 16431988]
- PAP2 acts in nuclear mRNA surveillance of mRNA 3'-end processing [PMID 17410208]
- PAP2 acts in polyadenylation-dependent mRNA catabolic process [PMID 19369424]
- PAP2 acts in poly(A)-dependent snoRNA 3'-end processing [PMID 16373491]
- PAP2 has poly(A) RNA polymerase activity [PMID 15935759]
- PAP2 has protein binding; input NRD1 [PMID 27076633]
Other statements:
- PAP2 (contributes to 3'-5' RNA helicase activity) [PMID 22532666]
- PAP2 (located in cytosol) [PMID 22932476]
- PAP2 (located in nucleolus) [PMID 16541108]
- PAP2 (located in nucleus) [PMID 10066793]
- PAP2 (part of TRAMP complex) [PMID 15828860]
- poly(A) RNA polymerase activity
- poly(A)-dependent snoRNA 3'-end processing